Caption: A schematic representation of A. ilicifolius and A. mollis response and adaptation strategies to tidal flooding stress. Red arrows, up-regulated; blue arrows, down-regulated; pink, the energy-producing pathway and storage substance; orange, biological metabolism that requires energy; green, the pathways in chloroplast. Pink circle, the transport of energy and sugar from leaves to roots; cyan circle, the transport of H2O2.
Paper: Physiological and Proteomic Analyses of Two Acanthus Species to Tidal Flooding Stress. Yi-ling Liu, et al. Int J Mol Sci. 2021 Feb;22(3):1055. PMC7865619, F9
Pathway figure: A schematic representation of A. ilicifolius and A. mollis response and adaptation strategies to tidal flooding stress.
